Organism: Homo sapiens

Complexes listed under this subunit:
CRTAP x2, [this subunit] x2, P3H1 x2 [PDB; PDB:8k0i, PDB:8k17, PDB:8k0m, PDB:8kc9, PDB:8k0f]

Subunit: PPIB